Pathway: riboflavin biosynthesis
Organism: Halobacterium salinarum (strain ATCC 700922 / JCM 11081 / NRC-1) (Halobacterium halobium)

Class: Cofactor biosynthesis

Sub-pathway: riboflavin from 2-hydroxy-3-oxobutyl phosphate and 5-amino-6-(D-ribitylamino)uracil
Step 1 of 2: 6,7-dimethyl-8-ribityllumazine synthase, gene ribH (VNG_0630G), UniProt Q9HRM5, EC 2.5.1.78
  (2S)-2-hydroxy-3-oxobutyl phosphate + 5-amino-6-(D-ribitylamino)uracil = 6,7-dimethyl-8-(1-D-ribityl)lumazine + phosphate + 2 H2O + H(+) [RHEA:26152]
  Evidence for the pathway: by sequence model
